Type: protein
Organism: Homo sapiens

Targets:
[this protein] up-regulates PLCG1 by binding. PMID 10235685
[this protein] up-regulates SHC1 by binding. PMID 10092678

Regulator: NTRK3
Identifier: Q16288
Protein name: NT-3 growth factor receptor